Cytochrome b (gene cytB, UniProt Q1P9Q2, BMDBP01488)

Organism: Bos taurus
Type: enzyme
General function: Energy production and conversion

Associated metabolites:
Iron; Heme